Pathway figure: Participation of tRNAs to peptidoglycan synthesis in Staphylococcus aureus
Paper: Partition of tRNAGly isoacceptors between protein and cell-wall peptidoglycan synthesis in Staphylococcus aureus. Lauriane Rietmeyer, et al. Nucleic Acids Res. 2021 Jan 25;49(2):684-699. PMC7826273, F1
Possible Homo sapiens genes, matched automatically to the figure's text: SMG1, NDUFA6, CAVIN4, TRIM54, FBN2, NPL, PDZD4, LNP1

Caption: Participation of tRNAs to peptidoglycan synthesis in Staphylococcus aureus. (A) Peptidoglycan assembly pathway. Aminoacyl-transferases FmhB, FemA and FemB assemble a pentaglycine side chain. The essential role of FmhB (for growth) and of FemA and FemB (for methicillin resistance) stems from the fact that the amino group at the extremity of the pentaglycine side chain is used for peptidoglycan cross-linking in the last step of peptidoglycan polymerization. (B) Alignment of S. aureus tRNAGly isoacceptors. P1 and P2, proteogenic isoacceptors; NP1, NP2 and NP3, non-proteogenic isoacceptors. Stars indicate the position of invariant nucleotides in the five sequences. Bases highlighted in blue and red are divergent within the proteogenic and non-proteogenic tRNA groups, respectively. The anticodon is highlighted in grey. (C) Cloverleaf representation of the five tRNAGly isoacceptors. Two arrows point to positions 8 and 19 corresponding to potential sites of posttranscriptional modification of non-proteogenic tRNA as discussed in the text (4-thiouridine and 5,6-dihydrouridine, respectively). The remaining arrow points to position 32 that determines the capacity of the unmodified UCC anticodon to decode all four tRNAGly. The UUC or UGC triplet in the T loop is boxed in red.
